Drug: Bedoradrine sulfate (USAN)
KEGG drug D06562

Properties:
  Formula: (C24H32N2O5)2. H2SO4
  Exact mass: 954.4296
  Mol weight: 955.12

Efficacy:
  Bronchodilator, Tocolytic, beta2-Adrenergic receptor agonist

Targets:
  ADRB2

Pathways of the targets:
  cGMP-PKG signaling pathway (hsa04022)
  cAMP signaling pathway (hsa04024)
  Neuroactive ligand-receptor interaction (hsa04080)

Classification:
  Target-based classification of drugs > G Protein-coupled receptors > Rhodopsin family > Adrenaline > ADRB2

Comment:
  Tocolytic for the acute management of imminent pre-term birth

Cross-references:
  CAS: 194785-31-4
  PubChem: 47208218
  LigandBox: D06562
